# neuropeptide FF
Type: peptide

Targets:
1. MAS1 [Mas1] (agonist, full agonist; pEC50 6.4; mouse; PMID 11551509)
2. NPFF1 receptor [NPFFR1] (agonist, full agonist; pKi 8.5-9.9; human; PMID 12242085, 17011599, 12421602)
3. NPFF2 receptor [NPFFR2] (agonist, full agonist; pKi 9.7; human; PMID 12421602, 11325787)